Other mechanisms underlying LBP-mediated immunomodulation
Regulatory effects of Lycium Barbarum polysaccharides on immune function and their application prospects. Dan Li, et al. Front Immunol. 2025;16(NA). PMC12491051, F3

Other mechanisms underlying LBP-mediated immunomodulation. These pathways include the regulation of key targets such as AP-1, glycolysis, Th1, Th17, Treg, junctional proteins, and NF-κB by LBP through distinct mechanisms

Possible Homo sapiens genes, matched automatically to the figure's text: LBP, RPSA, TLR4, CHUK, IKBKB, IKBKG, IKBKE, TBK1, NFKB1, FOS, FOSB, JUN, JUNB, JUND, MAPK1, MAPK3, MAPK11, MAPK12, MAPK13, MAPK14, MAPK8, MAPK9, MAPK10, EPHB2, GABPA, NFE2L2, HIF1A, PKM, PKLR, TJP1, NELFCD, CLDN2
